# The Outer Membrane Receptor (OMR) Family (TC 1.B.14) (part 1 of 2)

Transporter Classification Database family. Class 1: Channels/Pores; subclass 1.B: β-Barrel Porins. Superfamily: Outer Membrane Pore-forming Protein I (OMPP-I) Superfamily. 140 transport systems.

1.B.14.1.1  FhuE ferric-coprogen receptor of 729 aas and 1 N-terminal TMS. It is required for the uptake of Fe3+ via coprogen, ferrioxamine B, and rhodotorulic acid (Hantke 1983). The crystal structure of FhuE in complex with coprogen was determined, providing a structural basis to explain its selective promiscuity (Grinter and Lithgow 2019). The structural data, in combination with functional analysis, showed that FhuE has evolved to specifically engage with planar siderophores. A potential evolutionary driver, and a critical consequence of this selectivity, is that it allows FhuE to exclude antibiotics that mimic nonplanar hydroxamate siderophores. These toxic molecules could otherwise cross the outer membrane barrier through a Trojan horse mechanism (Grinter and Lithgow 2019).
  Example: FhuE of E. coli [Gram-negative bacteria]
  Protein: fhuE (P16869) - Hydroxamate siderophore receptor FhuE - Escherichia coli (strain K12) - 1 TMS - Cell outer membrane
  Structures: 6E4V
  PMIDs: 2162465, 8905232, 9278503, 16738553, 3032906
  Pfam: PF07715, PF00593

1.B.14.1.2  FhuA ferrichrome (also albomycin and rifamycin; Colicin M; Microcin J25; Phage T5) receptor (transports phage T1, T5 and φ80 DNA across the outer membrane, dependent on DcrA (SdaC; TC #2.A.42.2.1) and DcrB) (Forms a complex with and acts with TonB and FhuD (the periplasmic binding receptor (3.A.1.14.3) to deliver siderophore to FhuD (Carter et al., 2006; Braun et al., 2009)). Deletion of the 160-residue cork domain and five large extracellular loops converted this non-conductive, monomeric, 22-stranded beta-barrel protein into a large-conductance protein pore (Wolfe et al. 2015). FhuA and its various applications indicate that it is a versatile building block to generate hybrid catalysts and materials (Sauer et al. 2023).
  Example: FhuA of E. coli [Gram-negative bacteria]
  Substrates: ferrichrome, rifamycin SV, elaiophylin
  Protein: fhuA (P06971) - Ferrichrome outer membrane transporter/phage receptor - Escherichia coli (strain K12) - 1 TMS - Cell outer membrane / Multi-pass membrane protein
  Structures: 1BY3, 1BY5, 1FCP, 1FI1, 1QFF, 1QFG, 1QJQ, 1QKC, 2FCP, 2GRX, 4CU4
  PMIDs: 3079747, 8202364, 9278503, 16738553, 2823072, 7515827, 8617231, 9856937, 9865695, 10850805
  Pfam: PF07715, PF00593

1.B.14.1.3  Ferric enterobactin (also ferricorynebactin) receptor, IroN
  Example: IroN of Salmonella typhimurium [Gram-negative bacteria]
  Substrates: ferrienterobactin(3-)
  Protein: O54507 - IroN - Salmonella cholerae-suis (Salmonella enterica) - 1 TMS - Cell outer membrane
  PMIDs: 9515912
  Pfam: PF07715, PF00593

1.B.14.1.4  CirA Fe3+-catecholate receptor. Serves as the receptor for the TonB- and proton-dependent uptake of the E. coli bacteriocin, Microcin L (MccL) (Morin et al., 2011). CirA is also the translocator for colicin Ia (Jakes and Finkelstein, 2010). Plays roles in cefiderocol and ceftazidime resistance (Ito et al. 2018). Genotypic evolution of Klebsiella pneumoniae sequence type 512 during Ceftazidime/Avibactam, Meropenem/Vaborbactam, and Cefiderocol treatment. This occurred through plasmid loss, outer membrane porin alteration, and a nonsense mutation in the cirA siderophore gene, resulting in high levels of cefiderocol resistance (Arcari et al. 2023).
  Example: CirA of E. coli [Gram-negative bacteria]
  Protein: cirA (P17315) - Colicin I receptor - Escherichia coli (strain K12) - Cell outer membrane
  Structures: 2HDF, 2HDI
  PMIDs: 2644220, 9278503, 16738553, 3316180, 1315732, 2160948
  Pfam: PF07715, PF00593

1.B.14.1.5  PfeA ferric enterobactin receptor Gram-negative bacteria PfeA of Pseudomonas aeruginosa
  Substrates: ferrienterobactin(3-)
  Protein: pfeA (Q05098) - Ferric enterobactin receptor - Pseudomonas aeruginosa (strain ATCC 15692 / DSM 22644 / CIP 104116 / JCM 14847 / LMG 12228 / 1C / PRS 101 / PAO1) - 1 TMS - Cell outer membrane
  Structures: 5M9B, 5MZS, 5NC3, 5NC4, 5NR2, 5OUT, 6I2J, 6Q5E, 6R1F, 6YY5, 6Z33
  PMIDs: 8419284, 10984043
  Pfam: PF07715, PF00593

1.B.14.1.6  Ferripyoverdine/pyocin S3 receptor, FpvA (Adams et al., 2006; Nader et al., 2007; Schalk et al., 2009Nader et al., 2011)
  Example: FpvA of Pseudomonas aeruginosa [Gram-negative bacteria]
  Protein: fpvA (P48632) - Ferripyoverdine receptor - Pseudomonas aeruginosa (strain ATCC 15692 / DSM 22644 / CIP 104116 / JCM 14847 / LMG 12228 / 1C / PRS 101 / PAO1) - 1 TMS - Cell outer membrane
  Structures: 1XKH, 2IAH, 2O5P, 2W16, 2W6T, 2W6U, 2W75, 2W76, 2W77, 2W78, 5ODW
  PMIDs: 8335619, 8918232, 10984043
  Pfam: PF07715, PF07660, PF00593

1.B.14.1.7  Iron malleobactin receptor, FmtA (Alice et al., 2006)Gram-negative bacteriaFmtA of Burkholderia pseudomallei (EBA51007)
  Protein: A4LBD1 - FmtA - Burkholderia pseudomallei 305 - 1 TMS - Cell outer membrane
  Pfam: PF07715, PF00593

1.B.14.1.8  The Ferripyochelin receptor, FptA (Michel et al., 2007). In addition to Fe3+, FptA takes up Co2+, Ga3+, and Ni2+ at low rates (Braud et al., 2009). The high resolution 3-d structure of FptA (2.0 Å) bound to iron-pyochelin has been solved (Cobessi et al. 2005). The pyochelin molecule provides atetra-dentate coordination of iron. The structure is typical of the TonB-dependent receptor/transporter superfamily.
  Example: FptA of Pseudomonas aeruginosa (P42512) [Gram-negative bacteria]
  Substrates: nickel(2+)
  Protein: fptA (P42512) - Fe(3+)-pyochelin receptor - Pseudomonas aeruginosa (strain ATCC 15692 / DSM 22644 / CIP 104116 / JCM 14847 / LMG 12228 / 1C / PRS 101 / PAO1) - 1 TMS - Cell outer membrane
  Structures: 1XKW
  PMIDs: 8288523, 10984043
  Pfam: PF07715, PF00593

1.B.14.1.9  Ferric-catecholate siderophore (dihydroxybenzoylserine, dihydroxybenzoate) uptake receptor, Fiu or YbiL (Hantke, 1990; Curtis et al., 1988). Plays roles in cefiderocol and ceftazidime resistance (Ito et al. 2018). It can also transport catechol-substituted cephalosporins and is a receptor for microcins M, H47 and E492 (Patzer et al. 2003; Destoumieux-Garzón et al. 2006).
  Example: Fiu of E. coli (P75780) [Gram-negative bacteria]
  Substrates: dihydroxybenzoate
  Protein: fiu (P75780) - Catecholate siderophore receptor Fiu - Escherichia coli (strain K12) - 1 TMS - Cell outer membrane
  Structures: 6BPM, 6BPN, 6BPO
  PMIDs: 8905232, 9278503, 16738553, 3072926, 2139424, 2407721, 1804764, 10411720, 10806384, 12949180, 16718603
  Pfam: PF07715, PF00593

1.B.14.1.10  The outer membrane ferrioxamine/desferrioxamine receptor, FoxA(1) (most like TC# 1.B.14.1.4 and 9) (Wei et al., 2007)BacteriaFoxA(1) of Nitrosomonas europaea (Q82VI7)
  Substrates: ferrioxamine B, desferrioxamine B
  Protein: ACW2AQ_RS05605 (Q82VI7) - FoxA(1) - Nitrosomonas europaea - Cell outer membrane
  PMIDs: 12700255
  Pfam: PF07715, PF07660, PF00593

1.B.14.1.11  The outer membrane ferric-anguibactin receptor/transporter, FatA (Lopez and Crosa, 2007)BacteriaFatA of Vibrio anguillarum (P11461)
  Substrates: Fe(III)-complexed siderophore
  Protein: fatA (P11461) - Ferric-anguibactin receptor FatA - Vibrio anguillarum (strain ATCC 68554 / 775) (Listonella anguillarum) - 1 TMS - Cell outer membrane
  PMIDs: 2830268, 13129954, 2311935
  Pfam: PF07715, PF00593

1.B.14.1.12  FecA ferric-citrate receptor (PA3901) (Marshall et al., 2009) (62% identical to the E. coli FecA).
  Example: FecA of Pseudomonas aeruginosa (Q9HXB2) [Gram-negative bacteria]
  Substrates: Fe(III)-complexed siderophore
  Protein: fecA (Q9HXB2) - Fe(III) dicitrate transport protein FecA - Pseudomonas aeruginosa - 1 TMS - Cell outer membrane
  PMIDs: 10984043
  Pfam: PF07715, PF07660, PF00593

1.B.14.1.13  CfrA ferric receptor (Carswell et al., 2008).
  Example: CfrA of Campylobacter jejuni (A3ZKG8) [Gram-negative bacteria]
  Substrates: iron(3+)
  Protein: A3ZKG8 - Ferric receptor CfrA - Campylobacter jejuni subsp. jejuni 84-25 - Cell outer membrane
  Pfam: PF07715, PF00593

1.B.14.1.14  Ferric-pseudobactin 358 receptorBacteria
  Example: PupA of Pseudomonas putida
  Substrates: Fe(III)-complexed siderophore
  Protein: pupA (P25184) - Ferric-pyoverdine 358 receptor - Pseudomonas putida (Arthrobacter siderocapsulatus) - 1 TMS - Cell outer membrane
  Structures: 2A02
  PMIDs: 1646376
  Pfam: PF07715, PF07660, PF00593

1.B.14.1.15  Ferrichrome receptor FcuABacteriaFcuA of Yersinia enterocolitica
  Substrates: ferrichrome
  Protein: fcuA (Q05202) - Ferrichrome receptor FcuA - Yersinia enterocolitica - 1 TMS - Cell outer membrane
  PMIDs: 8384682
  Pfam: PF07715, PF00593

1.B.14.1.16  Probable TonB-dependent receptor BfrD (Virulence-associated outer membrane protein Vir-90)BacteriaBfrD of Bordetella pertussis
  Substrates: molecule
  Protein: bfrD (P81549) - Probable TonB-dependent receptor BfrD - Bordetella pertussis (strain Tohama I / ATCC BAA-589 / NCTC 13251) - Cell outer membrane
  PMIDs: 12910271, 10079522
  Pfam: PF07715, PF00593

1.B.14.1.17  Ferrioxamine receptor, FoxA. Transports a variety of Ferrioxamine B analogues (Kornreich-Leshem et al. 2005).
  Example: FoxA of Yersinia enterocolitica [Bacteria]
  Substrates: desferrioxamine B
  Protein: foxA (Q01674) - Ferrioxamine receptor - Yersinia enterocolitica - 1 TMS - Cell outer membrane / Multi-pass membrane protein
  PMIDs: 1640832
  Pfam: PF07715, PF00593

1.B.14.1.18  TonB-dependent receptor (Bhat et al. 2011).
  Example: TonB-dependent receptor of Myxococcus xanthus [Proteobacteria]
  Substrates: molecule
  Protein: Q1DEY6 - Putative TonB-dependent receptor - Myxococcus xanthus (strain DK 1622) - 3 TMS - Cell outer membrane

1.B.14.1.19  TonB-dependent receptor
  Example: TonB-dependent receptor of Myxococcus xanthus [Proteobacteria]
  Substrates: molecule
  Protein: MXAN_RS22115 (Q1D3P6) - Putative tonB dependent receptor - Myxococcus xanthus (strain DK 1622) - 1 TMS - Cell outer membrane

1.B.14.1.20  The iron-citrate receptor/transporter, FecA. TonB mediates both signaling and transport by unfolding portions of the transporter (Mokdad et al. 2012). The ferric citrate regulator, FecR, is translocated across the bacterial inner membrane via a unique Twin-arginine transport dependent mechanism (Passmore et al. 2020).
  Example: FecA of E. coli [Bacteria]
  Substrates: Fe(III)-complexed siderophore
  Protein: fecA (P13036) - Fe(3+) dicitrate transport protein FecA - Escherichia coli (strain K12) - 1 TMS - Cell outer membrane
  Structures: 1KMO, 1KMP, 1PNZ, 1PO0, 1PO3, 1ZZV, 2D1U

1.B.14.1.21  Ferrioxamine receptor
  Example: Ferrioxamine receptor of Pseudovibrio sp. JE062 [γ-Proteobacteria]
  Substrates: ferrioxamine B
  Protein: B6R297 - Ferrioxamine receptor - Pseudovibrio sp. JE062 - 1 TMS - Cell outer membrane

1.B.14.1.22  FepA ferri-enterobactin (also Colicins B and D) receptor for the 37 aas disulfide-containing K+ channel toxin, BgK (Braud et al., 2004). Functions by a "ball and chain" mechanism; The transport process involves expulsion of the N-terminal globular domain from the C-terminal beta-barrel (Ma et al. 2007). Conformational rearrangements occur in the N-terminus of FepA during FeEnt transport, but disengagement of the N-domain, out of the rigid channel suggests that it remains within the transmembrane pore as FeEnt enters the periplasm (Majumdar et al. 2020).
  Example: FepA of E. coli [Gram-negative bacteria]
  Substrates: potassium(1+), ferrienterobactin(3-)
  Protein: fepA (P05825) - Ferrienterobactin receptor - Escherichia coli (strain K12) - Cell outer membrane / Multi-pass membrane protein
  Structures: 1FEP
  PMIDs: 3015941, 8905232, 9278503, 16738553, 2974033, 2526281, 2201687, 9886293
  Pfam: PF07715, PF00593

1.B.14.1.23  OMR of 938 aas
  Example: OMR of Myxococcus xanthus [Proteobacteria]
  Substrates: molecule
  Protein: MXAN_RS21185 (Q1D485) - Transporter, outer membrane receptor (OMR) family - Myxococcus xanthus (strain DK 1622) - 1 TMS - Cell outer membrane

1.B.14.1.24  Putative TonB-dependent siderophore receptor, Sde_3611
  Example: Sde3611 of Saccharophagus degradans [Proteobacteria]
  Protein: SDE_RS18865 (Q21EL3) - TonB-dependent siderophore receptor - Saccharophagus degradans (strain 2-40 / ATCC 43961 / DSM 17024) - 1 TMS - Cell outer membrane

1.B.14.1.25  Nickel uptake receptor/channel of 724 aas (Benoit et al. 2013).
  Example: HH0418 of Helicobacter hepaticus [Proteobacteria]
  Substrates: nickel(2+)
  Protein: Q7VJ32 - Uncharacterized protein - Helicobacter hepaticus (strain ATCC 51449 / 3B1) - Cell outer membrane

1.B.14.1.26  Iron siderophore (ferripyoverdine) receptor and importer, FpvA of 808 aas (Ye et al. 2014). The crystal structure of FpvA has been solved at 3.6 Å resolution. It is folded in two domains: a transmembrane 22-stranded beta-barrel domain occluded by an N-terminal domain containing a mixed four-stranded beta-sheet (the plug). The beta-strands of the barrel are connected by long extracellular loops and short periplasmic turns (Cobessi et al. 2005).
  Example: FpvA of Pseudomonas aeruginosa [Proteobacteria]
  Protein: Q8G8W9 - FpvA - Pseudomonas aeruginosa - Cell outer membrane

1.B.14.1.27  Iron(III) dicitrate transport protein, FecA1: iron dicitrate uptake receptor of 767 aas. Regulated by the ferric uptake regulator transcription factor, Fur (van Vliet et al. 2002) in response to iron availability (Danielli et al. 2009). Involved in iron deficiency anemia in children (Kato et al. 2017).
  Example: FecA1 of Helicobacter pylori
  Substrates: iron(3+), citrate salt
  Protein: D7FE37 - Iron(III) dicitrate transport protein (FecA) - Helicobacter pylori (strain B8) - 1 TMS - Cell outer membrane

1.B.14.1.28  FecA3 of 843 aas. Probable receptor for nickel. Shows 50% identiy with TC# 1.B.14.1.27. Repressed by nickel in the medium, mediated by NikR (Danielli et al. 2009). NikR seems to interact in an asymmetric mode with the fecA3 target to repress its transcription (Romagnoli et al. 2011).
  Example: FecA3 of Helicobacter pylori
  Protein: M5AB31 - Iron(III) dicitrate transport protein - Helicobacter pylori OK310

1.B.14.1.29  Iron-deficiency-induced (2x) iron siderophore uptake outer membrane receptor, FhuA, of 828 aas and 1 N-terminal TMS (Qiu et al. 2018).
  Example: FhuA of Synechocystis sp. (strain PCC 6803 / Kazusa)
  Substrates: Fe(III)-complexed siderophore
  Protein: P72602 - Ferrichrome-iron receptor - Synechocystis sp. (strain PCC 6803 / Kazusa) - 1 TMS - Cell outer membrane

1.B.14.1.30  Outer membrand iron siderophore uptake receptor of 853 aas and 1 N-terminal TMS, Slr1490.
  Example: Slr1490 of Synechocystis sp. (strain PCC 6803 / Kazusa)
  Substrates: Fe(III)-complexed siderophore
  Protein: P72609 - Ferrichrome-iron receptor - Synechocystis sp. (strain PCC 6803 / Kazusa) - Cell outer membrane

1.B.14.1.31  Outer membrane porin, PiuA, of 753 aas. A deficiency of this iron transporter, PiuA in P. aeruginosa, caused 16-fold increases in cefiderocol resistance, suggesting that it contribute to the permeation of cefiderocol into the cell (Ito et al. 2018).
  Example: PiuA of Pseudomonas aeruginosa
  Substrates: cephalosporin
  Protein: O68590 - Hydroxamate-type ferrisiderophore receptor - Pseudomonas aeruginosa - Cell outer membrane

1.B.14.1.32  Catechol iron-siderophore uptake system, IrgA, an iron-regulated outer membrane virulence protein, of 652 aas and 1 N-terminal TMS (Wyckoff et al. 2015). It is involved in the initial step of iron uptake by binding ferric vibriobactin, an iron chelatin siderophore that allows V. cholerae to extract iron from the environment and takes up linear enterobactin derivatives (Wyckoff et al. 2015).
  Example: IrgA of Vibrio cholerae
  Protein: irgA (A5F9G0) - Iron-regulated outer membrane virulence protein - Vibrio cholerae serotype O1 (strain ATCC 39541 / Classical Ogawa 395 / O395) - Cell outer membrane

1.B.14.1.33  Heme/hemin outer membrane TonB-related receptor of 708 aas, Tlr (Slakeski et al. 2000).
  Example: Tlr of Porphyromonas gingivalis
  Substrates: ferroheme b, hemin
  Protein: Q9XBV1 - TonB-linked receptor Tlr - Porphyromonas gingivalis - Cell outer membrane

1.B.14.1.34  
  Substrates: copper cation
  Protein: AEE68126.1

1.B.14.2.1  HmbR Hemoglobin receptor
  Example: Gram-negative bacteria HmbR of Neisseria meningitidis
  Substrates: deoxyhemoglobin
  Protein: Q51104 - HmbR - Neisseria meningitidis - 1 TMS - Cell outer membrane
  PMIDs: 7783623
  Pfam: PF07715, PF00593

1.B.14.2.2  HemR Heme (Hemin) receptor Gram-negative bacteria HemR of Yersinia enterocolitica
  Substrates: ferroheme b
  Protein: hemR (P31499) - Hemin receptor - Yersinia enterocolitica - Cell outer membrane
  PMIDs: 1425573, 11705959
  Pfam: PF07715, PF00593

1.B.14.2.3  HpuAB hemoglobin-haptoglobin receptor; porphyrin transporter (HpuA=lipoprotein; HpuB=OMR porin). Surface exposed loops in the gonococcal HpuB transporter are important for hemoglobin binding and utilization (Awate et al. 2023).
  Example: HpuAB of Neisseria meningitidis [Gram-negative bacteria]
  Proteins: P96948 - HpuA - Neisseria meningitidis - 1 TMS; hpuB (P96949) - Hemoglobin-haptoglobin utilization protein B - Neisseria meningitidis serogroup C - Cell outer membrane / Peripheral membrane protein
  PMIDs: 9157245
  Pfam: PF07715, PF00593

1.B.14.2.4  Lactoferrin receptor (A=OMR porin; B=lipoprotein), LbpAB or IroAB. This two-component system extracts iron from the host glycoproteins lactoferrin and transferrin. Homologous iron-transport systems consist of a membrane-bound transporter and an accessory lipoprotein. The crystal structure of the N-terminal domain (N-lobe) of the accessory lipoprotein, lactoferrin-binding protein B (LbpB) is homologous to the structures of the accessory lipoproteins, transferrin-binding protein B (TbpB) and LbpB from the bovine pathogen Moraxella bovis. Docking the LbpB with lactoferrin reveals extensive binding interactions with the N1 subdomain of lactoferrin. The nature of the interaction precludes apolactoferrin from binding LbpB, ensuring the specificity for iron-loaded lactoferrin, safeguarding proper delivery of iron-bound lactoferrin to the transporter LbpA. The structure also reveals a possible secondary role for LbpB in protecting the bacteria from host defences. Following proteolytic digestion of lactoferrin, a cationic peptide derived from the N-terminus is released. This peptide, called lactoferricin, exhibits potent antimicrobial effects. The docked model of LbpB with lactoferrin reveals that LbpB interacts extensively with the N-terminal lactoferricin region (Brooks et al. 2014).
  Example: LbpAB of Neisseria meningitidis [Gram-negative bacteria]
  Proteins: O52158 - LbpB - Neisseria meningitidis - 1 TMS; O87343 - LbpA - Neisseria meningitidis - Cell outer membrane
  PMIDs: 9489671, 9596785
  Pfam: PF01298, PF07715, PF00593

1.B.14.2.5  TbpA single component transferrin receptor Gram-negative bacteria TbpA of Pasteurella multocida
  Substrates: Apotransferrin
  Protein: Q9ALL8 - TbpA - Pasteurella multocida - 1 TMS - Cell outer membrane
  PMIDs: 11208786
  Pfam: PF07715, PF00593

1.B.14.2.6  HugA heme receptor/porin
  Example: HugA of Plesiomonas shigelloides (Q93SS7) [Gram-negative bacteria]
  Substrates: ferroheme b
  Protein: Q93SS7 - HugA - Plesiomonas shigelloides - 1 TMS - Cell outer membrane
  PMIDs: 11292789
  Pfam: PF07715, PF00593

1.B.14.2.7  Hemin (Heme)-binding receptor, ShmR (also transports the toxic heme analog, gallium protoporphyrin) (Amarelle et al., 2008).
  Example: ShmR of Sinorhizobium meliloti (Q92N43) [Bacteria]
  Substrates: ferroheme b
  Protein: Q92N43 - Hemin-binding membrane protein - Rhizobium meliloti - 1 TMS - Cell outer membrane
  PMIDs: 11481430
  Pfam: PF07715, PF00593

1.B.14.2.8  The heme-iron (from hemin and hemoglobin) utilization receptor, BhuR (Brickman et al., 2006; Vanderpool and Armstrong, 2004).
  Example: BhuR of Bordetella pertussis (Q7VSQ4) [Gram-negative bacteria]
  Substrates: deoxyhemoglobin, hemin
  Protein: Q7VSQ4 - Outer membrane heme receptor - bordetella pertussis - Cell outer membrane
  PMIDs: 12910271
  Pfam: PF07715, PF07660, PF00593

1.B.14.2.9  Probable TonB-dependent receptor NMB0964Y964 of Neisseria meningitidis MC58
  Protein: NMB0964 (Q9JZN9) - Probable TonB-dependent receptor NMB0964 - Neisseria meningitidis serogroup B (strain ATCC BAA-335 / MC58) - Cell outer membrane
  Structures: 4RDR, 4RDT, 4RVW
  PMIDs: 10710307, 17038831, 16645985
  Pfam: PF07715, PF00593

1.B.14.2.10  Heme transporter BhuA (Brucella heme uptake protein A)Bacteria
  Example: BhuA of Brucella abortus
  Substrates: ferroheme b
  Protein: bhuA (Q2YJB2) - Heme transporter BhuA - Brucella abortus (strain 2308) - Cell outer membrane
  PMIDs: 16299333, 17709407
  Pfam: PF07715, PF00593

1.B.14.2.11  Heme/hemopexin utilization protein CBacteriaHxuC of Haemophilus influenzae
  Substrates: ferroheme b
  Protein: hxuC (P44600) - Heme/hemopexin utilization protein C - Haemophilus influenzae (strain ATCC 51907 / DSM 11121 / KW20 / Rd) - Cell outer membrane
  PMIDs: 7542800, 10675023
  Pfam: PF07715, PF00593

1.B.14.2.12  The transferrin receptor/lipoprotein complex, TbpAB (TbpA receptor, 912aas; TbpB lipoprotein, 625aas). The plug domain can fold independently of the beta-barrel, but extracellular loops of the beta-barrel are required for ferritin binding (Oke et al. 2004).
  Example: TbpAB of Haemophilus influenzae TbpA (P44970) TbpB (P44971) [γ-Proteobacteria]
  Substrates: Apotransferrin
  Proteins: tbpA (P44970) - Transferrin-binding protein A - Haemophilus influenzae (strain ATCC 51907 / DSM 11121 / KW20 / Rd) - Cell outer membrane / Peripheral membrane protein; tbpB (P44971) - Transferrin-binding protein B - Haemophilus influenzae (strain ATCC 51907 / DSM 11121 / KW20 / Rd) - Cell outer membrane / Lipid-anchor

1.B.14.2.13  Hemoglobin receptor, HgbA. Residues for hemoglobin binding and utilization differ (Fusco et al. 2013).
  Example: HgbA of Haemophilus ducreyi [Proteobacteria]
  Substrates: deoxyhemoglobin
  Protein: Q58ZL9 - Hemoglobin receptor - Haemophilus ducreyi - Cell outer membrane

1.B.14.2.14  Heme/hemoglobin receptor of 660 aas and 22 C-terminal β-strands with an N-terminal "plug" domain, ShuA. The 3-d structure is known to 2.6 Å resolution, revealing the histidyl residues in the barrel and plug that can interact with heme (Cobessi et al. 2010). The E. coli protein (OSK90542.1) is identical to this one in length and sequence.
  Example: ShuA of Shigella dysenteriae [Proteobacteria]
  Protein: P72412 - Outer membrane heme receptor ShuA - Shigella dysenteriae - 1 TMS - Cell outer membrane
  Structures: 3FHH

1.B.14.2.15  Uncharacterized outer membrane receptor, probably for iron transport.
  Example: OMR of Xanthomonas oryzae [Proteobacteria]
  Substrates: iron(3+)
  Protein: Q5H1F8 - Outer membrane receptor proteins, mostly Fe transport - Xanthomonas oryzae pv. oryzae (strain KACC10331 / KXO85)

1.B.14.2.16  Transferrin binding protein A, TbpA of 914 aas. A 3-D model revealed a narrow channel through the entire length of the protein. The spatial arrangement of external loops, and their relevance to the mechanism of iron translocation is presented (Oakhill et al. 2005).
  Example: TbpA of Neisseria meningitidis
  Substrates: Apoferritin, iron atom
  Protein: A9M262 - Transferrin-binding protein A - Neisseria meningitidis serogroup C (strain 053442) - Cell outer membrane

1.B.14.2.17  The iron-catechol siderophore uptake/receptor, VctA, of 659 aas. Linear enterobactin derivatives are substrates, but it also transports the synthetic siderophore MECAM [1,3,5-N,N',N″-tris-(2,3-dihydroxybenzoyl)-triaminomethylbenzene] (Wyckoff et al. 2015).
  Example: VctA of Virbio cholerae
  Protein: Q8VPA7 - Enterobactin receptor - Vibrio cholerae - Cell outer membrane

1.B.14.2.18  The Nickel (Ni2+) receptor (FrpB4; Hp1512) of 877 aas. Energized by the TonB/ExbBD complex (Schauer et al., 2007). Capable of binding both haem and haemoglobin but shows greater affinity for haem. The mRNA levels of frpB1 were repressed by iron and lightly modulated by haem or haemoglobin. Overexpression of the frpB1 gene supported cellular growth when haem or haemoglobin were supplied as the only iron source (Carrizo-Chávez et al. 2012).
  Example: FrpB4 of Helicobacter pylori (Q9ZJA8) [Gram-negative bacteria]
  Protein: Q9ZJA8 - FrpB_4 - Helicobacter pylori J99 (Campylobacter pylori J99) - Cell outer membrane
  Pfam: PF07715, PF00593

1.B.14.3.1  BtuB cobalamin receptor (also transports phage C1 DNA across the outer membrane). Two Ca2+ binding sites in BtuB mediate cobalamine binding (Cadieux et al., 2007). Cobalamine uptake into the periplasm is reversible, but efflux is pmf-independent (Cadieux et al., 2007). The 3-d structure is available (PDB#1NQE). The Ton box and the extracellular substrate binding site are allosterically coupled (bidirectional), and TonB binding may initiate a partial round of transport (Sikora et al. 2016). Substrate binding to the extracellular surface of the protein triggers the unfolding of an energy coupling motif at the periplasmic surface. Thus, substrate binding reduces the interaction free energy between certain residues, thereby triggering the unfolding of the energy coupling motif (Lukasik et al. 2007). Multiple extracellular loops contribute to substrate binding and transport by BtuB (Fuller-Schaefer and Kadner 2005).
  Example: BtuB of E. coli [Gram-negative bacteria]
  Substrates: cyanocob(III)alamin
  Protein: btuB (P06129) - Vitamin B12 transporter BtuB - Escherichia coli (strain K12) - Cell outer membrane / Multi-pass membrane protein
  Structures: 1NQE, 1NQF, 1NQG, 1NQH, 1UJW, 2GSK, 2GUF, 2YSU, 3M8B, 3M8D, 3RGM, 3RGN
  PMIDs: 3882670, 8265357, 9278503, 16738553, 1999392, 9298646, 8093236, 2687240, 9852020, 10485884, 11705387, 14499604, 12595710, 12652322, 14528295
  Pfam: PF07715, PF00593

1.B.14.3.2  TonB-dependent receptor (Bhat et al. 2011).
  Example: TonB-dependent receptor of Myxococcus xanthus [Proteobacteria]
  Substrates: molecule
  Protein: MXAN_RS31870 (Q1CY23) - Putative TonB-dependent receptor - Myxococcus xanthus (strain DK 1622) - Cell outer membrane

1.B.14.3.3  TonB-dependent receptor (Bhat et al. 2011).
  Example: TonB receptor of Myxococcus xanthus [Proteobacteria]
  Substrates: molecule
  Protein: MXAN_RS32520 (Q1CXP0) - Putative TonB dependent receptor - Myxococcus xanthus (strain DK 1622) - Cell outer membrane

1.B.14.3.4  TonB-dependent receptor (Bhat et al. 2011).
  Example: TonB-dependent receptor of Myxococcus xanthus [Proteobacteria]
  Substrates: molecule
  Protein: MXAN_RS33155 (Q1CXB1) - TonB-dependent receptor - Myxococcus xanthus (strain DK 1622)

1.B.14.3.5  TonB-dependent receptor (Bhat et al. 2011).
  Example: TonB-dependent receptor of Myxococcus xanthus [Proteobacteria]
  Substrates: molecule
  Protein: MXAN_RS35480 (Q1CVX9) - TonB-dependent receptor - Myxococcus xanthus (strain DK 1622) - 1 TMS - Cell outer membrane

1.B.14.3.6  Probable siderophore-specific outer membrane receptor of 869 aas, MxcH
  Example: MxcH of Stigmatella aurantiaca [Proteobacteria]
  Protein: Q9F634 - MxcH - Stigmatella aurantiaca - 1 TMS - Cell outer membrane

1.B.14.3.7  TonB-dependent receptor
  Example: OMR of Shewanella oneidensis [Proteobacteria]
  Substrates: molecule
  Protein: Q0HZ17 - TonB-dependent receptor - Shewanella sp. (strain MR-7) - Cell outer membrane

1.B.14.4.1  Cu2+-transporting, Cu2+-regulated outer membrane protein C, OprC (Yoneyama and Nakae 1996). OprC impairs host defense by increasing the quorum-sensing-mediated virulence of P. aeruginosa (Gao et al. 2020).
  Example: OprC of Pseudomonas aeruginosa [Gram-negative bacteria]
  Substrates: copper(2+)
  Protein: oprC (P72121) - OprC aka PA3790 - Pseudomonas aeruginosa - 1 TMS - Cell outer membrane
  PMIDs: 8760927, 10984043
  Pfam: PF07715, PF00593